A compound

## Properties
  Formula: C8H7Cl2NO2
  Exact mass: 218.9854
  Mol weight: 220.05

## Classification
  Pesticides > Obsolete pesticides > Herbicides > Carbanilate herbicides

The compound described above: SWEP
KEGG compound C19062

## Cross-references
  CAS: 1918-18-9
  PubChem: 124489734
  ChEBI: 82188
